The Proton-conducting Quinolone-derived Nanopore (PQNP) Family (TC 1.D.168)

Transporter Classification Database family. Class 1: Channels/Pores; subclass 1.D: Non-Ribosomally Synthesized Channels.

The Proton-conducting Quinoline-derived Nanopore (PQNP) Family A unimolecular transmembrane proton channel can be formed by a quinoline-derived helix, which exhibits highly selective and ultrafast proton transport behavior. This helix-based channel possesses a small luminal cavity of 1 Å in diameter, which can efficiently reject the permeation of cations, anions and water molecules while permiting the translocation of protons due to a size effect. The single proton channel flow rate exceeded 107 H+/sec. Mechanistic investigations revealed that the directionally arrayed NH-chain inside the synthetic channel played a pivotal role during proton fluxes (Yan et al. 2021).